3'-hydroxy-N-methyl-(S)-coclaurine 4'-O-methyltransferase
EC 2.1.1.116
Class: Transferases > Transferring one-carbon groups > Methyltransferases
Systematic name: S-adenosyl-L-methionine:3'-hydroxy-N-methyl-(S)-coclaurine 4'-O-methyltransferase

Reaction:
* S-adenosyl-L-methionine + 3'-hydroxy-N-methyl-(S)-coclaurine = S-adenosyl-L-homocysteine + (S)-reticuline

Reactions in KEGG:
* S-Adenosyl-L-methionine + (S)-6-O-Methylnorlaudanosoline <=> S-Adenosyl-L-homocysteine + (S)-Norreticuline (R05212)
* S-Adenosyl-L-methionine + 3'-Hydroxy-N-methyl-(S)-coclaurine <=> S-Adenosyl-L-homocysteine + (S)-Reticuline + H+ (R03832)

Substrates:
* S-adenosyl-L-methionine; 3'-hydroxy-N-methyl-(S)-coclaurine

Products:
* S-adenosyl-L-homocysteine; (S)-reticuline

Pathways:
* Isoquinoline alkaloid biosynthesis (map00950)
* Metabolic pathways (map01100)
* Biosynthesis of secondary metabolites (map01110)

Comment:
* Involved in isoquinoline alkaloid metabolism in plants. The enzyme has also been shown to catalyse the methylation of (RS)-laudanosoline, (S)-3'-hydroxycoclaurine and (RS)-7-O-methylnorlaudanosoline.

Orthologs:
* 3'-hydroxy-N-methyl-(S)-coclaurine 4'-O-methyltransferase (K13386)

History:
* EC 2.1.1.116 created 1999

References:
* Frenzel T and Zenk MH. S-Adenosyl-L-methionine: 3'-hydroxy-N-methyl-(S)-coclaurine 4'-O-methyltransferase, a regio- and stereoselective enzyme of the (S)-reticuline pathway. Phytochemistry 29:3505-3511 (1990)
